Reaction: 2-oxoglutarate (MNXM1368744) + 2 a reduced ferredoxin [iron-sulfur] cluster (MNXM169) + 2 H(+) (MNXM1) + L-glutamine (MNXM37) = 2 an oxidized ferredoxin [iron-sulfur] cluster (MNXM178) + 2 L-glutamate (MNXM741173)
Mass and charge balanced.
Compounds:
- 2-oxoglutarate (MNXM1368744; chebi:16810), C5H4O5, charge -2, SMILES O=C([O-])CCC(=O)C(=O)[O-]
- a reduced ferredoxin [iron-sulfur] cluster (MNXM169; metacycM:Reduced-ferredoxins), Fe2S2*8, charge 1, SMILES [*][*][Fe+2]1([*][*])[S-2][Fe+3]([*][*])([*][*])[S-2]1
- H(+) (MNXM1; mnx:PROTON), H, charge 1, SMILES [H+]
- L-glutamine (MNXM37; chebi:58359), C5H10N2O3, charge 0, SMILES NC(=O)CC[C@H]([NH3+])C(=O)[O-]
- an oxidized ferredoxin [iron-sulfur] cluster (MNXM178; metacycM:Oxidized-ferredoxins), Fe2S2*8, charge 2, SMILES [*][*][Fe+3]1([*][*])[S-2][Fe+3]([*][*])([*][*])[S-2]1
- L-glutamate (MNXM741173; chebi:29985), C5H8NO4, charge -1, SMILES [NH3+][C@@H](CCC(=O)[O-])C(=O)[O-]

The same reaction in each source database:
- BiGG: 2 L-Glutamate + 2 Oxidized ferredoxin = 2-Oxoglutarate + L-Glutamine + 2 H+ + 2 Reduced ferredoxin
- BiGG: 2 Oxidized ferredoxin + 2 L-Glutamate = 2-Oxoglutarate + 2 Reduced ferredoxin + L-Glutamine + 2 H+
- BiGG: 2 Oxidized ferredoxin + 2 L-Glutamate + 2 H+ = 2-Oxoglutarate + 2 Reduced ferredoxin + L-Glutamine
- KEGG: 2 L-Glutamate + 2 Oxidized ferredoxin <=> L-Glutamine + 2-Oxoglutarate + 2 Reduced ferredoxin + 2 H+
- MetaCyc: 2 L-glutamate + 2 an oxidized ferredoxin [iron-sulfur] cluster <= 2-oxoglutarate + L-glutamine + 2 a reduced ferredoxin [iron-sulfur] cluster + 2 H+
- ModelSEED: 2 L-Glutamate + 2 Oxidizedferredoxin = 2-Oxoglutarate + L-Glutamine + 2 H+ + 2 Reducedferredoxin
- ModelSEED: 2-Oxoglutarate + L-Glutamine + 2 H+ + 2 Reducedferredoxin = 2 L-Glutamate + 2 Oxidizedferredoxin
- ModelSEED: 2 L-Glutamate + 2 Oxidizedferredoxin = 2-Oxoglutarate + 2 H+ + Glutamine + 2 Reducedferredoxin

Names: L-glutamate ferredoxin oxidoreductase; Glutamate synthase (ferredoxin), chloroplast; Glutamate synthase (ferrodoxin dependent); Glutamate synthase (ferredoxin); L-glutamate:ferredoxin oxidoreductase (transaminating); R00021; glutamate synthase(GLU2) / ferredoxin-dependent glutamate synthase (Fd-GOGAT 2); glutamate synthase, chloroplast (GLU2) / ferredoxin-dependent glutamate synthase (Fd-GOGAT 2); R_R00021_p; Glutamate Synthase (Ferredoxin); JM_Cre_323; glutamate synthase (ferredoxin)
EC numbers: 1.4.7.1 (glutamate synthase (ferredoxin))
Source identifiers: BiGG GLMS_syn, BiGG GLTS_h, BiGG GLUS_ferr, BiGG GLUSfx, KEGG R00021, MetaCyc GLUTAMATE-SYNTHASE-FERREDOXIN-RXN, ModelSEED rxn12822, ModelSEED rxn31206, ModelSEED rxn33968
MetaNetX MNXR100245
